Candidate Homo sapiens genes, from OCR of the figure and alias matching: C3, HBD

Caption: A Overall scheme of the HOPAC cycle, consisting of a reductive (yellow) and an oxidative (red) part for the conversion of two molecules of HCO3− and/or CO2 into one molecule of glyoxylate. The reductive pathway consists of five and the oxidative pathway of six enzymatic steps. Variant pathways have been designed for the reductive and oxidative parts, as shown inside of the circle. B Design and application of the THETA cycle for CO2 fixation. The THETA cycle is designed in three modules and constructed in vitro. Modules 1 and 2 consist of five enzymatic steps each, whereas module 3 consists of seven enzymatic transformations. The inner circle represents a simplified scheme of the THETA cycle, while the outer circle highlights each reaction step of the pathway in detail
Paper: Industrial applicability of enzymatic and whole-cell processes for the utilization of C1 building blocks. Giovanni Davide Barone, et al. Nat Commun. 2025;16(NA). PMC12316909, F6
Pathway figure: New-to-nature pathways
